IAA-94
KEGG compound C13703
Also called: Indanyloxyacetic acid

Properties
Formula: C17H18Cl2O4
Exact mass: 356.0582
Mol weight: 357.2284

Cross-references
CAS: 54197-31-8
PubChem: 586292
ChEBI: 34794
NIKKAJI: J2.599.829D
